DRAStic RHOAdblock of Pyrin inflammasome activation
A dRAStic RHOAdblock of Pyrin inflammasome activation. Andrea Dorfleutner, et al. Nat Immunol. ;17(8):900-902. PMC5110454, F1

(a) Bacterial toxins, such as TcdB, C3, VopS and IbpA or intracellular cAMP cause inactivation of RhoA and consequently disrupt PKN-mediated phosphorylation of Pyrin, which releases the 14-3-3 protein guards from Pyrin to promote assembly of the Pyrin inflammasome and release IL-1β and IL-18 to support host defense against these bacterial pathogens. (b), Deficiency in the mevalonate kinase (MVK) as in MKD/HIDS patients impairs Kras geranylgeranylation, Kras binding and activation of Akt1 and subsequently causes elevated pro-inflammatory cytokine release and MEFV expression. In parallel, geranylgeranylation-dependent RhoA activation is impaired, which releases the 14-3-3 guard from Pyrin and causes constitutive and chronic Pyrin inflammasome assembly and activation and excessive release of IL-1β. Similarly, hereditary mutations in Pyrin, as observed in FMF patients, prevent interaction with PKNs and 14-3-3 proteins or directly destroy the serine 242 phosphorylation site, as observed in PAAND patients, resulting in excessive Pyrin inflammasome activation. Hence, temporary disruption of any part of this guard pathway causes Pyrin-dependent host defense responses, while constant disruption by genetic mutations causes IL-1β-depended auto-inflammatory disease. (c) During homeostasis, sufficient geranylgeranyl pyrophosphate is generated through the metabolic mevalonate pathway through the activities of MVK and the geranylgeranyl transferase I (GGTase I) to appropriately geranylgeranylate small GTPases, including Kras and RhoA to tether them to the plasma membrane. Active, geranylgeranylated Kras regulates TLR-mediated PI3K/Akt1activation to balance transcription of pro-inflammatory and anti-inflammatory mediators and downregulates MEFV expression. At the same time activation of the RhoA effector kinases PKN1 and PKN2 results in phosphorylation of Pyrin on serine 208 and 242 and enables interaction with members of the 14-3-3 family, which guard activation of Pyrin.

Possible Homo sapiens genes, matched automatically to the figure's text: C3, KRAS, RHOA, MVK, PKN2, PKN1, IL10, IL6, MEFV, IL16, CASP1
Possible Mus musculus genes, matched automatically to the figure's text: C3, Kras, Rhoa, Mvk, Pkn2, Pkn1, Il10, Il6, Il16, Casp1
